Lamprolobine
KEGG compound C10769

## Properties
- Formula: C15H24N2O2
- Exact mass: 264.1838
- Mol weight: 264.36

## Classification
- Phytochemical compounds > Alkaloids > Alkaloids derived from lysine > Quinolizidine alkaloids

## Cross-references
- CAS: 18688-40-9
- PubChem: 12952
- ChEBI: 6369
- KNApSAcK: C00002223
- J-GLOBAL: J1.076.775J
